L-arginine degradation via AST pathway in Salmonella typhimurium (strain LT2 / SGSC1412 / ATCC 700720)

Class: Amino-acid degradation

Sub-pathway: L-glutamate and succinate from L-arginine
Step 1 of 5: Arginine N-succinyltransferase, gene astA (STM1304), UniProt Q8ZPV1, EC 2.3.1.109
  succinyl-CoA + L-arginine = N(2)-succinyl-L-arginine + CoA + H(+) [RHEA:15185]
  Evidence for the pathway: by sequence model
Step 2 of 5: N-succinylarginine dihydrolase, gene astB (STM1306), UniProt Q8ZPU9, EC 3.5.3.23
  N(2)-succinyl-L-arginine + 2 H2O + 2 H(+) = N(2)-succinyl-L-ornithine + 2 NH4(+) + CO2 [RHEA:19533]
  Function: Catalyzes the hydrolysis of N(2)-succinylarginine into N(2)-succinylornithine, ammonia and CO(2).
  Evidence for the pathway: by sequence model
Step 3 of 5: Succinylornithine transaminase, gene astC (STM1303), UniProt Q8ZPV2, EC 2.6.1.81
  N(2)-succinyl-L-ornithine + 2-oxoglutarate = N-succinyl-L-glutamate 5-semialdehyde + L-glutamate [RHEA:16953]
  Cofactors: pyridoxal 5'-phosphate
  Function: Catalyzes the transamination of N(2)-succinylornithine and alpha-ketoglutarate into N(2)-succinylglutamate semialdehyde and glutamate. Can also act as an acetylornithine aminotransferase.
  Evidence for the pathway: by sequence model
Step 4 of 5: N-succinylglutamate 5-semialdehyde dehydrogenase, gene astD (STM1305), UniProt Q8ZPV0, EC 1.2.1.71
  N-succinyl-L-glutamate 5-semialdehyde + NAD(+) + H2O = N-succinyl-L-glutamate + NADH + 2 H(+) [RHEA:10812]
  Function: Catalyzes the NAD-dependent reduction of succinylglutamate semialdehyde into succinylglutamate.
  Evidence for the pathway: by sequence model
Step 5 of 5: Succinylglutamate desuccinylase, gene astE (STM1307), UniProt Q8ZPU8, EC 3.5.1.96
  N-succinyl-L-glutamate + H2O = L-glutamate + succinate [RHEA:15169]
  Cofactors: Zn(2+)
  Evidence for the pathway: by sequence model
